Reactions with no subsystem in Sungouiella intermedia (part 4 of 12)
Subsystem of sintGEM, a genome-scale metabolic model of Sungouiella intermedia. It holds 1939 reactions and 441 genes.

- phosphatidyl-L-serine (1-18:0, 2-16:1) [endoplasmic reticulum membrane] → 0.762018 phosphatidyl-L-serine backbone [endoplasmic reticulum membrane] + 0.254413 C16:1 chain [cytoplasm] + 0.284483 C18:0 chain [cytoplasm]. phosphatidyl-L-serine (1-18:0, 2-16:1) [endoplasmic reticulum membrane] SLIME rxn, no gene assigned. NOTES: pseudo-reaction part of the SLIMEr formalism (PR #112); units in mg/gDWh
- phosphatidyl-L-serine (1-18:1, 2-16:1) [endoplasmic reticulum membrane] → 0.760002 phosphatidyl-L-serine backbone [endoplasmic reticulum membrane] + 0.254413 C16:1 chain [cytoplasm] + 0.282467 C18:1 chain [cytoplasm]. phosphatidyl-L-serine (1-18:1, 2-16:1) [endoplasmic reticulum membrane] SLIME rxn, no gene assigned. NOTES: pseudo-reaction part of the SLIMEr formalism (PR #112); units in mg/gDWh
- phosphatidyl-L-serine (1-16:0, 2-18:1) [endoplasmic reticulum membrane] → 0.762018 phosphatidyl-L-serine backbone [endoplasmic reticulum membrane] + 0.256429 C16:0 chain [cytoplasm] + 0.282467 C18:1 chain [cytoplasm]. phosphatidyl-L-serine (1-16:0, 2-18:1) [endoplasmic reticulum membrane] SLIME rxn, no gene assigned. NOTES: pseudo-reaction part of the SLIMEr formalism (PR #112); units in mg/gDWh
- phosphatidyl-L-serine (1-16:1, 2-18:1) [endoplasmic reticulum membrane] → 0.760002 phosphatidyl-L-serine backbone [endoplasmic reticulum membrane] + 0.254413 C16:1 chain [cytoplasm] + 0.282467 C18:1 chain [cytoplasm]. phosphatidyl-L-serine (1-16:1, 2-18:1) [endoplasmic reticulum membrane] SLIME rxn, no gene assigned. NOTES: pseudo-reaction part of the SLIMEr formalism (PR #112); units in mg/gDWh
- phosphatidyl-L-serine (1-18:0, 2-18:1) [endoplasmic reticulum membrane] → 0.790072 phosphatidyl-L-serine backbone [endoplasmic reticulum membrane] + 0.284483 C18:0 chain [cytoplasm] + 0.282467 C18:1 chain [cytoplasm]. phosphatidyl-L-serine (1-18:0, 2-18:1) [endoplasmic reticulum membrane] SLIME rxn, no gene assigned. NOTES: pseudo-reaction part of the SLIMEr formalism (PR #112); units in mg/gDWh
- phosphatidyl-L-serine (1-18:1, 2-18:1) [endoplasmic reticulum membrane] → 0.788056 phosphatidyl-L-serine backbone [endoplasmic reticulum membrane] + 0.564934 C18:1 chain [cytoplasm]. phosphatidyl-L-serine (1-18:1, 2-18:1) [endoplasmic reticulum membrane] SLIME rxn, no gene assigned. NOTES: pseudo-reaction part of the SLIMEr formalism (PR #112); units in mg/gDWh
- phosphatidylcholine (1-16:0, 2-16:1) [endoplasmic reticulum membrane] → 0.732035 phosphatidylcholine backbone [endoplasmic reticulum membrane] + 0.256429 C16:0 chain [cytoplasm] + 0.254413 C16:1 chain [cytoplasm]. phosphatidylcholine (1-16:0, 2-16:1) [endoplasmic reticulum membrane] SLIME rxn, no gene assigned. NOTES: pseudo-reaction part of the SLIMEr formalism (PR #112); units in mg/gDWh
- phosphatidylcholine backbone [endoplasmic reticulum membrane] ⇌ phosphatidylcholine backbone [cytoplasm]. phosphatidylcholine transport, ER membrane-cytoplasm, no gene assigned. NOTES: pseudo-reaction part of the SLIMEr formalism (PR #112); units in mg/gDWh
- phosphatidylcholine (1-16:1, 2-16:1) [endoplasmic reticulum membrane] → 0.730019 phosphatidylcholine backbone [endoplasmic reticulum membrane] + 0.508826 C16:1 chain [cytoplasm]. phosphatidylcholine (1-16:1, 2-16:1) [endoplasmic reticulum membrane] SLIME rxn, no gene assigned. NOTES: pseudo-reaction part of the SLIMEr formalism (PR #112); units in mg/gDWh
- phosphatidylcholine (1-18:0, 2-16:1) [endoplasmic reticulum membrane] → 0.744089 phosphatidylcholine backbone [endoplasmic reticulum membrane] + 0.254413 C16:1 chain [cytoplasm] + 0.284483 C18:0 chain [cytoplasm]. phosphatidylcholine (1-18:0, 2-16:1) [endoplasmic reticulum membrane] SLIME rxn, no gene assigned. NOTES: pseudo-reaction part of the SLIMEr formalism (PR #112); units in mg/gDWh
- phosphatidylcholine (1-18:1, 2-16:1) [endoplasmic reticulum membrane] → 0.742074 phosphatidylcholine backbone [endoplasmic reticulum membrane] + 0.254413 C16:1 chain [cytoplasm] + 0.282467 C18:1 chain [cytoplasm]. phosphatidylcholine (1-18:1, 2-16:1) [endoplasmic reticulum membrane] SLIME rxn, no gene assigned. NOTES: pseudo-reaction part of the SLIMEr formalism (PR #112); units in mg/gDWh
- phosphatidylcholine (1-16:0, 2-18:1) [endoplasmic reticulum membrane] → 0.760089 phosphatidylcholine backbone [endoplasmic reticulum membrane] + 0.256429 C16:0 chain [cytoplasm] + 0.282467 C18:1 chain [cytoplasm]. phosphatidylcholine (1-16:0, 2-18:1) [endoplasmic reticulum membrane] SLIME rxn, no gene assigned. NOTES: pseudo-reaction part of the SLIMEr formalism (PR #112); units in mg/gDWh
- phosphatidylcholine (1-16:1, 2-18:1) [endoplasmic reticulum membrane] → 0.758073 phosphatidylcholine backbone [endoplasmic reticulum membrane] + 0.254413 C16:1 chain [cytoplasm] + 0.282467 C18:1 chain [cytoplasm]. phosphatidylcholine (1-16:1, 2-18:1) [endoplasmic reticulum membrane] SLIME rxn, no gene assigned. NOTES: pseudo-reaction part of the SLIMEr formalism (PR #112); units in mg/gDWh
- phosphatidylcholine (1-18:0, 2-18:1) [endoplasmic reticulum membrane] → 0.772143 phosphatidylcholine backbone [endoplasmic reticulum membrane] + 0.284483 C18:0 chain [cytoplasm] + 0.282467 C18:1 chain [cytoplasm]. phosphatidylcholine (1-18:0, 2-18:1) [endoplasmic reticulum membrane] SLIME rxn, no gene assigned. NOTES: pseudo-reaction part of the SLIMEr formalism (PR #112); units in mg/gDWh
- phosphatidylcholine (1-18:1, 2-18:1) [endoplasmic reticulum membrane] → 0.770127 phosphatidylcholine backbone [endoplasmic reticulum membrane] + 0.564934 C18:1 chain [cytoplasm]. phosphatidylcholine (1-18:1, 2-18:1) [endoplasmic reticulum membrane] SLIME rxn, no gene assigned. NOTES: pseudo-reaction part of the SLIMEr formalism (PR #112); units in mg/gDWh
- triglyceride (1-16:0, 2-16:1, 3-16:0) [endoplasmic reticulum membrane] → 0.80532 triglyceride backbone [endoplasmic reticulum membrane] + 0.512858 C16:0 chain [cytoplasm] + 0.254413 C16:1 chain [cytoplasm]. triglyceride (1-16:0, 2-16:1, 3-16:0) [endoplasmic reticulum membrane] SLIME rxn, no gene assigned. NOTES: pseudo-reaction part of the SLIMEr formalism (PR #112); units in mg/gDWh
- triglyceride backbone [endoplasmic reticulum membrane] ⇌ triglyceride backbone [cytoplasm]. triglyceride transport, ER membrane-cytoplasm, no gene assigned. NOTES: pseudo-reaction part of the SLIMEr formalism (PR #112); units in mg/gDWh
- triglyceride (1-16:0, 2-18:1, 3-16:0) [endoplasmic reticulum membrane] → 0.833373 triglyceride backbone [endoplasmic reticulum membrane] + 0.512858 C16:0 chain [cytoplasm] + 0.282467 C18:1 chain [cytoplasm]. triglyceride (1-16:0, 2-18:1, 3-16:0) [endoplasmic reticulum membrane] SLIME rxn, no gene assigned. NOTES: pseudo-reaction part of the SLIMEr formalism (PR #112); units in mg/gDWh
- triglyceride (1-16:1, 2-16:1, 3-16:0) [endoplasmic reticulum membrane] → 0.803304 triglyceride backbone [endoplasmic reticulum membrane] + 0.256429 C16:0 chain [cytoplasm] + 0.508826 C16:1 chain [cytoplasm]. triglyceride (1-16:1, 2-16:1, 3-16:0) [endoplasmic reticulum membrane] SLIME rxn, no gene assigned. NOTES: pseudo-reaction part of the SLIMEr formalism (PR #112); units in mg/gDWh
- triglyceride (1-16:1, 2-18:1, 3-16:0) [endoplasmic reticulum membrane] → 0.831358 triglyceride backbone [endoplasmic reticulum membrane] + 0.256429 C16:0 chain [cytoplasm] + 0.254413 C16:1 chain [cytoplasm] + 0.282467 C18:1 chain [cytoplasm]. triglyceride (1-16:1, 2-18:1, 3-16:0) [endoplasmic reticulum membrane] SLIME rxn, no gene assigned. NOTES: pseudo-reaction part of the SLIMEr formalism (PR #112); units in mg/gDWh
- triglyceride (1-18:0, 2-16:1, 3-16:0) [endoplasmic reticulum membrane] → 0.833373 triglyceride backbone [endoplasmic reticulum membrane] + 0.256429 C16:0 chain [cytoplasm] + 0.254413 C16:1 chain [cytoplasm] + 0.284483 C18:0 chain [cytoplasm]. triglyceride (1-18:0, 2-16:1, 3-16:0) [endoplasmic reticulum membrane] SLIME rxn, no gene assigned. NOTES: pseudo-reaction part of the SLIMEr formalism (PR #112); units in mg/gDWh
- triglyceride (1-18:0, 2-18:1, 3-16:0) [endoplasmic reticulum membrane] → 0.861427 triglyceride backbone [endoplasmic reticulum membrane] + 0.256429 C16:0 chain [cytoplasm] + 0.284483 C18:0 chain [cytoplasm] + 0.282467 C18:1 chain [cytoplasm]. triglyceride (1-18:0, 2-18:1, 3-16:0) [endoplasmic reticulum membrane] SLIME rxn, no gene assigned. NOTES: pseudo-reaction part of the SLIMEr formalism (PR #112); units in mg/gDWh
- triglyceride (1-18:1, 2-16:1, 3-16:0) [endoplasmic reticulum membrane] → 0.831358 triglyceride backbone [endoplasmic reticulum membrane] + 0.256429 C16:0 chain [cytoplasm] + 0.254413 C16:1 chain [cytoplasm] + 0.282467 C18:1 chain [cytoplasm]. triglyceride (1-18:1, 2-16:1, 3-16:0) [endoplasmic reticulum membrane] SLIME rxn, no gene assigned. NOTES: pseudo-reaction part of the SLIMEr formalism (PR #112); units in mg/gDWh
- triglyceride (1-18:1, 2-18:1, 3-16:0) [endoplasmic reticulum membrane] → 0.859411 triglyceride backbone [endoplasmic reticulum membrane] + 0.256429 C16:0 chain [cytoplasm] + 0.564934 C18:1 chain [cytoplasm]. triglyceride (1-18:1, 2-18:1, 3-16:0) [endoplasmic reticulum membrane] SLIME rxn, no gene assigned. NOTES: pseudo-reaction part of the SLIMEr formalism (PR #112); units in mg/gDWh
- triglyceride (1-16:0, 2-16:1, 3-16:1) [endoplasmic reticulum membrane] → 0.803304 triglyceride backbone [endoplasmic reticulum membrane] + 0.256429 C16:0 chain [cytoplasm] + 0.508826 C16:1 chain [cytoplasm]. triglyceride (1-16:0, 2-16:1, 3-16:1) [endoplasmic reticulum membrane] SLIME rxn, no gene assigned. NOTES: pseudo-reaction part of the SLIMEr formalism (PR #112); units in mg/gDWh
- triglyceride (1-16:0, 2-18:1, 3-16:1) [endoplasmic reticulum membrane] → 0.831358 triglyceride backbone [endoplasmic reticulum membrane] + 0.256429 C16:0 chain [cytoplasm] + 0.254413 C16:1 chain [cytoplasm] + 0.282467 C18:1 chain [cytoplasm]. triglyceride (1-16:0, 2-18:1, 3-16:1) [endoplasmic reticulum membrane] SLIME rxn, no gene assigned. NOTES: pseudo-reaction part of the SLIMEr formalism (PR #112); units in mg/gDWh
- triglyceride (1-16:1, 2-16:1, 3-16:1) [endoplasmic reticulum membrane] → 0.801288 triglyceride backbone [endoplasmic reticulum membrane] + 0.763239 C16:1 chain [cytoplasm]. triglyceride (1-16:1, 2-16:1, 3-16:1) [endoplasmic reticulum membrane] SLIME rxn, no gene assigned. NOTES: pseudo-reaction part of the SLIMEr formalism (PR #112); units in mg/gDWh
- triglyceride (1-16:1, 2-18:1, 3-16:1) [endoplasmic reticulum membrane] → 0.829342 triglyceride backbone [endoplasmic reticulum membrane] + 0.508826 C16:1 chain [cytoplasm] + 0.282467 C18:1 chain [cytoplasm]. triglyceride (1-16:1, 2-18:1, 3-16:1) [endoplasmic reticulum membrane] SLIME rxn, no gene assigned. NOTES: pseudo-reaction part of the SLIMEr formalism (PR #112); units in mg/gDWh
- triglyceride (1-18:0, 2-16:1, 3-16:1) [endoplasmic reticulum membrane] → 0.831358 triglyceride backbone [endoplasmic reticulum membrane] + 0.508826 C16:1 chain [cytoplasm] + 0.284483 C18:0 chain [cytoplasm]. triglyceride (1-18:0, 2-16:1, 3-16:1) [endoplasmic reticulum membrane] SLIME rxn, no gene assigned. NOTES: pseudo-reaction part of the SLIMEr formalism (PR #112); units in mg/gDWh
- triglyceride (1-18:0, 2-18:1, 3-16:1) [endoplasmic reticulum membrane] → 0.859411 triglyceride backbone [endoplasmic reticulum membrane] + 0.254413 C16:1 chain [cytoplasm] + 0.284483 C18:0 chain [cytoplasm] + 0.282467 C18:1 chain [cytoplasm]. triglyceride (1-18:0, 2-18:1, 3-16:1) [endoplasmic reticulum membrane] SLIME rxn, no gene assigned. NOTES: pseudo-reaction part of the SLIMEr formalism (PR #112); units in mg/gDWh
- triglyceride (1-18:1, 2-16:1, 3-16:1) [endoplasmic reticulum membrane] → 0.829342 triglyceride backbone [endoplasmic reticulum membrane] + 0.508826 C16:1 chain [cytoplasm] + 0.282467 C18:1 chain [cytoplasm]. triglyceride (1-18:1, 2-16:1, 3-16:1) [endoplasmic reticulum membrane] SLIME rxn, no gene assigned. NOTES: pseudo-reaction part of the SLIMEr formalism (PR #112); units in mg/gDWh
- triglyceride (1-18:1, 2-18:1, 3-16:1) [endoplasmic reticulum membrane] → 0.857395 triglyceride backbone [endoplasmic reticulum membrane] + 0.254413 C16:1 chain [cytoplasm] + 0.564934 C18:1 chain [cytoplasm]. triglyceride (1-18:1, 2-18:1, 3-16:1) [endoplasmic reticulum membrane] SLIME rxn, no gene assigned. NOTES: pseudo-reaction part of the SLIMEr formalism (PR #112); units in mg/gDWh
- triglyceride (1-16:0, 2-16:1, 3-18:0) [endoplasmic reticulum membrane] → 0.833373 triglyceride backbone [endoplasmic reticulum membrane] + 0.256429 C16:0 chain [cytoplasm] + 0.254413 C16:1 chain [cytoplasm] + 0.284483 C18:0 chain [cytoplasm]. triglyceride (1-16:0, 2-16:1, 3-18:0) [endoplasmic reticulum membrane] SLIME rxn, no gene assigned. NOTES: pseudo-reaction part of the SLIMEr formalism (PR #112); units in mg/gDWh
- triglyceride (1-16:0, 2-18:1, 3-18:0) [endoplasmic reticulum membrane] → 0.861427 triglyceride backbone [endoplasmic reticulum membrane] + 0.256429 C16:0 chain [cytoplasm] + 0.284483 C18:0 chain [cytoplasm] + 0.282467 C18:1 chain [cytoplasm]. triglyceride (1-16:0, 2-18:1, 3-18:0) [endoplasmic reticulum membrane] SLIME rxn, no gene assigned. NOTES: pseudo-reaction part of the SLIMEr formalism (PR #112); units in mg/gDWh
- triglyceride (1-16:1, 2-16:1, 3-18:0) [endoplasmic reticulum membrane] → 0.831358 triglyceride backbone [endoplasmic reticulum membrane] + 0.508826 C16:1 chain [cytoplasm] + 0.284483 C18:0 chain [cytoplasm]. triglyceride (1-16:1, 2-16:1, 3-18:0) [endoplasmic reticulum membrane] SLIME rxn, no gene assigned. NOTES: pseudo-reaction part of the SLIMEr formalism (PR #112); units in mg/gDWh
- triglyceride (1-16:1, 2-18:1, 3-18:0) [endoplasmic reticulum membrane] → 0.859411 triglyceride backbone [endoplasmic reticulum membrane] + 0.254413 C16:1 chain [cytoplasm] + 0.284483 C18:0 chain [cytoplasm] + 0.282467 C18:1 chain [cytoplasm]. triglyceride (1-16:1, 2-18:1, 3-18:0) [endoplasmic reticulum membrane] SLIME rxn, no gene assigned. NOTES: pseudo-reaction part of the SLIMEr formalism (PR #112); units in mg/gDWh
- triglyceride (1-18:0, 2-16:1, 3-18:0) [endoplasmic reticulum membrane] → 0.861427 triglyceride backbone [endoplasmic reticulum membrane] + 0.254413 C16:1 chain [cytoplasm] + 0.568965 C18:0 chain [cytoplasm]. triglyceride (1-18:0, 2-16:1, 3-18:0) [endoplasmic reticulum membrane] SLIME rxn, no gene assigned. NOTES: pseudo-reaction part of the SLIMEr formalism (PR #112); units in mg/gDWh
- triglyceride (1-18:0, 2-18:1, 3-18:0) [endoplasmic reticulum membrane] → 0.889481 triglyceride backbone [endoplasmic reticulum membrane] + 0.568965 C18:0 chain [cytoplasm] + 0.282467 C18:1 chain [cytoplasm]. triglyceride (1-18:0, 2-18:1, 3-18:0) [endoplasmic reticulum membrane] SLIME rxn, no gene assigned. NOTES: pseudo-reaction part of the SLIMEr formalism (PR #112); units in mg/gDWh
- triglyceride (1-18:1, 2-16:1, 3-18:0) [endoplasmic reticulum membrane] → 0.859411 triglyceride backbone [endoplasmic reticulum membrane] + 0.254413 C16:1 chain [cytoplasm] + 0.284483 C18:0 chain [cytoplasm] + 0.282467 C18:1 chain [cytoplasm]. triglyceride (1-18:1, 2-16:1, 3-18:0) [endoplasmic reticulum membrane] SLIME rxn, no gene assigned. NOTES: pseudo-reaction part of the SLIMEr formalism (PR #112); units in mg/gDWh
- triglyceride (1-18:1, 2-18:1, 3-18:0) [endoplasmic reticulum membrane] → 0.887465 triglyceride backbone [endoplasmic reticulum membrane] + 0.284483 C18:0 chain [cytoplasm] + 0.564934 C18:1 chain [cytoplasm]. triglyceride (1-18:1, 2-18:1, 3-18:0) [endoplasmic reticulum membrane] SLIME rxn, no gene assigned. NOTES: pseudo-reaction part of the SLIMEr formalism (PR #112); units in mg/gDWh
- triglyceride (1-16:0, 2-16:1, 3-18:1) [endoplasmic reticulum membrane] → 0.831358 triglyceride backbone [endoplasmic reticulum membrane] + 0.256429 C16:0 chain [cytoplasm] + 0.254413 C16:1 chain [cytoplasm] + 0.282467 C18:1 chain [cytoplasm]. triglyceride (1-16:0, 2-16:1, 3-18:1) [endoplasmic reticulum membrane] SLIME rxn, no gene assigned. NOTES: pseudo-reaction part of the SLIMEr formalism (PR #112); units in mg/gDWh
- triglyceride (1-16:0, 2-18:1, 3-18:1) [endoplasmic reticulum membrane] → 0.859411 triglyceride backbone [endoplasmic reticulum membrane] + 0.256429 C16:0 chain [cytoplasm] + 0.564934 C18:1 chain [cytoplasm]. triglyceride (1-16:0, 2-18:1, 3-18:1) [endoplasmic reticulum membrane] SLIME rxn, no gene assigned. NOTES: pseudo-reaction part of the SLIMEr formalism (PR #112); units in mg/gDWh
- triglyceride (1-16:1, 2-16:1, 3-18:1) [endoplasmic reticulum membrane] → 0.829342 triglyceride backbone [endoplasmic reticulum membrane] + 0.508826 C16:1 chain [cytoplasm] + 0.282467 C18:1 chain [cytoplasm]. triglyceride (1-16:1, 2-16:1, 3-18:1) [endoplasmic reticulum membrane] SLIME rxn, no gene assigned. NOTES: pseudo-reaction part of the SLIMEr formalism (PR #112); units in mg/gDWh
- triglyceride (1-16:1, 2-18:1, 3-18:1) [endoplasmic reticulum membrane] → 0.857395 triglyceride backbone [endoplasmic reticulum membrane] + 0.254413 C16:1 chain [cytoplasm] + 0.564934 C18:1 chain [cytoplasm]. triglyceride (1-16:1, 2-18:1, 3-18:1) [endoplasmic reticulum membrane] SLIME rxn, no gene assigned. NOTES: pseudo-reaction part of the SLIMEr formalism (PR #112); units in mg/gDWh
- triglyceride (1-18:0, 2-16:1, 3-18:1) [endoplasmic reticulum membrane] → 0.859411 triglyceride backbone [endoplasmic reticulum membrane] + 0.254413 C16:1 chain [cytoplasm] + 0.284483 C18:0 chain [cytoplasm] + 0.282467 C18:1 chain [cytoplasm]. triglyceride (1-18:0, 2-16:1, 3-18:1) [endoplasmic reticulum membrane] SLIME rxn, no gene assigned. NOTES: pseudo-reaction part of the SLIMEr formalism (PR #112); units in mg/gDWh
- triglyceride (1-18:0, 2-18:1, 3-18:1) [endoplasmic reticulum membrane] → 0.887465 triglyceride backbone [endoplasmic reticulum membrane] + 0.284483 C18:0 chain [cytoplasm] + 0.564934 C18:1 chain [cytoplasm]. triglyceride (1-18:0, 2-18:1, 3-18:1) [endoplasmic reticulum membrane] SLIME rxn, no gene assigned. NOTES: pseudo-reaction part of the SLIMEr formalism (PR #112); units in mg/gDWh
- triglyceride (1-18:1, 2-16:1, 3-18:1) [endoplasmic reticulum membrane] → 0.857395 triglyceride backbone [endoplasmic reticulum membrane] + 0.254413 C16:1 chain [cytoplasm] + 0.564934 C18:1 chain [cytoplasm]. triglyceride (1-18:1, 2-16:1, 3-18:1) [endoplasmic reticulum membrane] SLIME rxn, no gene assigned. NOTES: pseudo-reaction part of the SLIMEr formalism (PR #112); units in mg/gDWh
- triglyceride (1-18:1, 2-18:1, 3-18:1) [endoplasmic reticulum membrane] → 0.885449 triglyceride backbone [endoplasmic reticulum membrane] + 0.8474 C18:1 chain [cytoplasm]. triglyceride (1-18:1, 2-18:1, 3-18:1) [endoplasmic reticulum membrane] SLIME rxn, no gene assigned. NOTES: pseudo-reaction part of the SLIMEr formalism (PR #112); units in mg/gDWh
- (1->3)-beta-D-glucan [cell envelope] ⇌ (1->3)-beta-D-glucan [cytoplasm]. (1->3)-beta-D-glucan transport, no gene assigned.
- 1D-myo-inositol 1-phosphate [endoplasmic reticulum] ⇌ 1D-myo-inositol 1-phosphate [cytoplasm]. 1D-myo-inositol 1-phosphate transport, no gene assigned.
- 7-phospho-2-dehydro-3-deoxy-D-arabino-heptonic acid [cytoplasm] ⇌ 7-phospho-2-dehydro-3-deoxy-D-arabino-heptonic acid [mitochondrion]. 2-dehydro-3-deoxy-D-arabino-heptonate7-phohsphate transport, no gene assigned.
- 2-dehydropantoate [cytoplasm] ⇌ 2-dehydropantoate [mitochondrion]. 2-dehydropantoate transport, no gene assigned.
- 2-isopropylmalate [cytoplasm] ⇌ 2-isopropylmalate [extracellular]. 2-isopropylmalate transport, no gene assigned.
- 2-isopropylmalate [cytoplasm] ⇌ 2-isopropylmalate [mitochondrion]. 2-isopropylmalate transport, encoded by YKL120W [Seq_4315].
- 2-methylbutanol [cytoplasm] ⇌ 2-methylbutanol [extracellular]. 2-methyl-1-butanol transport, no gene assigned.
- 2-methylbutanol [cytoplasm] ⇌ 2-methylbutanol [mitochondrion]. 2-methyl-1-butanol transport, no gene assigned.
- 2-methylbutanal [cytoplasm] ⇌ 2-methylbutanal [extracellular]. 2-methylbutanal transport, no gene assigned.
- 2-methylbutanal [cytoplasm] ⇌ 2-methylbutanal [mitochondrion]. 2-methylbutanal transport, no gene assigned.
- isobutyraldehyde [cytoplasm] ⇌ isobutyraldehyde [extracellular]. 2-methylpropanal transport, no gene assigned.
- isobutyraldehyde [cytoplasm] ⇌ isobutyraldehyde [mitochondrion]. 2-methylpropanal transport, no gene assigned.
- 2-phenylethanol [extracellular] ⇌ 2-phenylethanol [cytoplasm]. 2-phenylethanol transport, no gene assigned.
- 2-phenylethanol [mitochondrion] ⇌ 2-phenylethanol [cytoplasm]. 2-phenylethanol transport, no gene assigned.
- (S)-3-methyl-2-oxopentanoate [extracellular] ⇌ (S)-3-methyl-2-oxopentanoate [cytoplasm]. 3-methyl-oxopentanoate trasport, no gene assigned.
- (S)-3-methyl-2-oxopentanoate [cytoplasm] ⇌ (S)-3-methyl-2-oxopentanoate [mitochondrion]. 3-methyl-2-oxopentanoate transport, no gene assigned.
- 3-methylbutanal [cytoplasm] ⇌ 3-methylbutanal [extracellular]. 3-methylbutanal transport, no gene assigned.
- 3-methylbutanal [cytoplasm] ⇌ 3-methylbutanal [mitochondrion]. 3-methylbutanal transport, no gene assigned.
- 3-hexaprenyl-4-hydroxybenzoic acid [cytoplasm] ⇌ 3-hexaprenyl-4-hydroxybenzoic acid [mitochondrion]. 3-octaprenyl-4-hydroxybenzoate transport, no gene assigned.
- 5'-phosphoribosyl-5-aminoimidazole + 2 H+ → 4-amino-5-hydroxymethyl-2-methylpyrimidine + glycolaldehyde + phosphate in the cytoplasm. 4-amino-5-hydroxymethyl-2-methylpyrimidine synthetase, encoded by YNL332W [Seq_2475].
- glycolaldehyde [cytoplasm] ⇌ glycolaldehyde [mitochondrion]. glycoaldehyde transport, no gene assigned.
- glycolaldehyde [extracellular] ⇌ glycolaldehyde [cytoplasm]. glycoaldehyde transport, no gene assigned.
- 4-hydroxy-2-oxoglutarate [cytoplasm] ⇌ 4-hydroxy-2-oxoglutarate [mitochondrion]. 4-hydroxy-2-oxoglutarate transport, no gene assigned.
- 4-hydroxy-2-oxoglutarate [cytoplasm] ⇌ 4-hydroxy-2-oxoglutarate [peroxisome]. 4-hydroxy-2-oxoglutarate transport, no gene assigned.
- AMP + H2O → adenosine + phosphate in the cytoplasm. 5'-nucleotidase (AMP), encoded by Seq_1067 or Seq_573.
- dCMP + H2O → deoxycytidine + phosphate in the cytoplasm. 5'-nucleotidase (dCMP), encoded by Seq_1067 or Seq_573.
- H2O + xanthosine-5-phosphate → phosphate + xanthosine in the cytoplasm. 5'-nucleotidase (XMP), encoded by Seq_1067 or Seq_573.
- 5-formyltetrahydrofolic acid + ATP → 5,10-methenyl-THF + ADP + phosphate in the mitochondrion. 5-formethyltetrahydrofolate cyclo-ligase, encoded by YER183C [Seq_797].
- 7,8-diaminononanoate [extracellular] ⇌ 7,8-diaminononanoate [cytoplasm]. 7,8-diaminononanoate transport, no gene assigned.
- O-acetylcarnitine [peroxisome] → O-acetylcarnitine [cytoplasm]. acetylcarnitine transport, no gene assigned.
- ADP [cytoplasm] ⇌ ADP [nucleus]. ADP transport, no gene assigned.
- ADP [cytoplasm] ⇌ ADP [endoplasmic reticulum]. ADP transport, no gene assigned.
- AMP [nucleus] ⇌ AMP [cytoplasm]. AMP transport, no gene assigned.
- ATP [cytoplasm] ⇌ ATP [nucleus]. ATP diffusion, no gene assigned.
- ATP [cytoplasm] ⇌ ATP [endoplasmic reticulum]. ATP transport, no gene assigned.
- CO2 + H2O ⇌ bicarbonate + H+ in the mitochondrion. bicarbonate formation, encoded by YNL036W [Seq_4803]. NOTES: added after Gapfilling;
- CO2 + H2O ⇌ bicarbonate + H+ in the nucleus. bicarbonate formation, encoded by YNL036W [Seq_4803]. NOTES: added after Gapfilling;
- bicarbonate [cytoplasm] ⇌ bicarbonate [nucleus]. bicarbonate transport, no gene assigned.
- CO2 + H2O ⇌ bicarbonate + H+ in the cytoplasm. bicarbonate formation, encoded by YNL036W [Seq_4803].
- CO2 + H2O ⇌ bicarbonate + H+ in the extracellular. bicarbonate formation, encoded by YNL036W [Seq_4803]. NOTES: added after Gapfilling;
- ceramide-1 (C24) [Golgi] ⇌ ceramide-1 (C24) [endoplasmic reticulum]. ceramide transport, no gene assigned.
- ceramide-1 (C24) + H+ + NADPH + oxygen → ceramide-2' (C24) + H2O + NADP(+) in the endoplasmic reticulum. ceramide-1 hydroxylase (24C) (EC 1.-.-.-), encoded by YMR272C [Seq_1658]. PMID 18296751, 9368039.
- ceramide-2' (C24) [endoplasmic reticulum] ⇌ ceramide-2' (C24) [Golgi]. ceramide-2' (sphinganine:n-C24:0OH) transport, no gene assigned. PMID 12484746.
- ceramide-2' (C24) [Golgi] + 1-phosphatidyl-1D-myo-inositol (1-16:0, 2-16:1) [Golgi membrane] → inositol-P-ceramide B' (C24) [Golgi] + diglyceride (1-16:0, 2-16:1) [Golgi membrane]. IPC synthase (PI (1-16:0, 2-16:1) ceramide-2' (C24)) (EC 2.-.-.-), encoded by YDR367W [Seq_176] and YKL004W [Seq_2946]. PMID 18296751, 9092515.
- inositol-P-ceramide B' (C24) [Golgi] → 0.910264 inositol-P-ceramide backbone [Golgi] + 0.284483 C18:0 chain [cytoplasm] + 0.368644 C24:0 chain [cytoplasm]. inositol-P-ceramide B' (C24) [Golgi] SLIME rxn, no gene assigned. NOTES: pseudo-reaction part of the SLIMEr formalism (PR #112); units in mg/gDWh
- inositol-P-ceramide backbone [Golgi] → inositol-P-ceramide backbone [cytoplasm]. inositol-P-ceramide transport, no gene assigned. NOTES: pseudo-reaction part of the SLIMEr formalism (PR #112); units in mg/gDWh
- inositol-P-ceramide B' (C24) [Golgi] ⇌ inositol-P-ceramide B' (C24) [endoplasmic reticulum]. IPC transport, no gene assigned.
- diglyceride (1-16:0, 2-16:1) [endoplasmic reticulum membrane] ⇌ diglyceride (1-16:0, 2-16:1) [Golgi membrane]. diglyceride (1-16:0, 2-16:1) transport, ER membrane-Golgi membrane, no gene assigned.
- ceramide-2' (C24) [Golgi] + 1-phosphatidyl-1D-myo-inositol (1-16:1, 2-16:1) [Golgi membrane] → inositol-P-ceramide B' (C24) [Golgi] + diglyceride (1-16:1, 2-16:1) [Golgi membrane]. IPC synthase (PI (1-16:1, 2-16:1) ceramide-2' (C24)) (EC 2.-.-.-), encoded by YDR367W [Seq_176] and YKL004W [Seq_2946]. PMID 18296751, 9092515.
- diglyceride (1-16:1, 2-16:1) [endoplasmic reticulum membrane] ⇌ diglyceride (1-16:1, 2-16:1) [Golgi membrane]. diglyceride (1-16:1, 2-16:1) transport, ER membrane-Golgi membrane, no gene assigned.
- ceramide-2' (C24) [Golgi] + 1-phosphatidyl-1D-myo-inositol (1-18:0, 2-16:1) [Golgi membrane] → inositol-P-ceramide B' (C24) [Golgi] + diglyceride (1-18:0, 2-16:1) [Golgi membrane]. IPC synthase (PI (1-18:0, 2-16:1) ceramide-2' (C24)) (EC 2.-.-.-), encoded by YDR367W [Seq_176] and YKL004W [Seq_2946]. PMID 18296751, 9092515.
- diglyceride (1-18:0, 2-16:1) [endoplasmic reticulum membrane] ⇌ diglyceride (1-18:0, 2-16:1) [Golgi membrane]. diglyceride (1-18:0, 2-16:1) transport, ER membrane-Golgi membrane, no gene assigned.
- ceramide-2' (C24) [Golgi] + 1-phosphatidyl-1D-myo-inositol (1-18:1, 2-16:1) [Golgi membrane] → inositol-P-ceramide B' (C24) [Golgi] + diglyceride (1-18:1, 2-16:1) [Golgi membrane]. IPC synthase (PI (1-18:1, 2-16:1) ceramide-2' (C24)) (EC 2.-.-.-), encoded by YDR367W [Seq_176] and YKL004W [Seq_2946]. PMID 18296751, 9092515.
- diglyceride (1-18:1, 2-16:1) [endoplasmic reticulum membrane] ⇌ diglyceride (1-18:1, 2-16:1) [Golgi membrane]. diglyceride (1-18:1, 2-16:1) transport, ER membrane-Golgi membrane, no gene assigned.
- ceramide-2' (C24) [Golgi] + 1-phosphatidyl-1D-myo-inositol (1-16:0, 2-18:1) [Golgi membrane] → inositol-P-ceramide B' (C24) [Golgi] + diglyceride (1-16:0, 2-18:1) [Golgi membrane]. IPC synthase (PI (1-16:0, 2-18:1) ceramide-2' (C24)) (EC 2.-.-.-), encoded by YDR367W [Seq_176] and YKL004W [Seq_2946]. PMID 18296751, 9092515.
- diglyceride (1-16:0, 2-18:1) [endoplasmic reticulum membrane] ⇌ diglyceride (1-16:0, 2-18:1) [Golgi membrane]. diglyceride (1-16:0, 2-18:1) transport, ER membrane-Golgi membrane, no gene assigned.
- ceramide-2' (C24) [Golgi] + 1-phosphatidyl-1D-myo-inositol (1-16:1, 2-18:1) [Golgi membrane] → inositol-P-ceramide B' (C24) [Golgi] + diglyceride (1-16:1, 2-18:1) [Golgi membrane]. IPC synthase (PI (1-16:1, 2-18:1) ceramide-2' (C24)) (EC 2.-.-.-), encoded by YDR367W [Seq_176] and YKL004W [Seq_2946]. PMID 18296751, 9092515.
- diglyceride (1-16:1, 2-18:1) [endoplasmic reticulum membrane] ⇌ diglyceride (1-16:1, 2-18:1) [Golgi membrane]. diglyceride (1-16:1, 2-18:1) transport, ER membrane-Golgi membrane, no gene assigned.
- ceramide-2' (C24) [Golgi] + 1-phosphatidyl-1D-myo-inositol (1-18:0, 2-18:1) [Golgi membrane] → inositol-P-ceramide B' (C24) [Golgi] + diglyceride (1-18:0, 2-18:1) [Golgi membrane]. IPC synthase (PI (1-18:0, 2-18:1) ceramide-2' (C24)) (EC 2.-.-.-), encoded by YDR367W [Seq_176] and YKL004W [Seq_2946]. PMID 18296751, 9092515.
- diglyceride (1-18:0, 2-18:1) [endoplasmic reticulum membrane] ⇌ diglyceride (1-18:0, 2-18:1) [Golgi membrane]. diglyceride (1-18:0, 2-18:1) transport, ER membrane-Golgi membrane, no gene assigned.
- ceramide-2' (C24) [Golgi] + 1-phosphatidyl-1D-myo-inositol (1-18:1, 2-18:1) [Golgi membrane] → inositol-P-ceramide B' (C24) [Golgi] + diglyceride (1-18:1, 2-18:1) [Golgi membrane]. IPC synthase (PI (1-18:1, 2-18:1) ceramide-2' (C24)) (EC 2.-.-.-), encoded by YDR367W [Seq_176] and YKL004W [Seq_2946]. PMID 18296751, 9092515.
- diglyceride (1-18:1, 2-18:1) [endoplasmic reticulum membrane] ⇌ diglyceride (1-18:1, 2-18:1) [Golgi membrane]. diglyceride (1-18:1, 2-18:1) transport, ER membrane-Golgi membrane, no gene assigned.
- ceramide-2' (C24) [Golgi] → 0.668141 ceramide backbone [Golgi] + 0.284483 C18:0 chain [cytoplasm] + 0.368644 C24:0 chain [cytoplasm]. ceramide-2' (C24) [Golgi] SLIME rxn, no gene assigned. NOTES: pseudo-reaction part of the SLIMEr formalism (PR #112); units in mg/gDWh
- ceramide backbone [Golgi] → ceramide backbone [cytoplasm]. ceramide transport, no gene assigned. NOTES: pseudo-reaction part of the SLIMEr formalism (PR #112); units in mg/gDWh
- ceramide-2 (C24) [Golgi] ⇌ ceramide-2 (C24) [endoplasmic reticulum]. ceramide transport, no gene assigned.
- ceramide-2 (C24) + H+ + NADPH + oxygen → ceramide-3 (C24) + H2O + NADP(+) in the endoplasmic reticulum. ceramide-3 synthase (24C) (EC 1.-.-.-), encoded by YMR272C [Seq_1658]. PMID 18296751, 9368039.
- ceramide-3 (C24) + H+ + NADPH + oxygen → ceramide-4 (C24) + H2O + NADP(+) in the endoplasmic reticulum. ceramide-4 synthase (24C) (EC 1.-.-.-), encoded by YMR272C [Seq_1658]. PMID 18296751, 9368039.
- ceramide-4 (C24) [Golgi] ⇌ ceramide-4 (C24) [endoplasmic reticulum]. ceramide transport, no gene assigned.
- ceramide-3 (C24) [endoplasmic reticulum] ⇌ ceramide-3 (C24) [Golgi]. ceramide-3 (Phytosphingosine:n-C24:0OH) transport, no gene assigned. PMID 12484746.
- ceramide-3 (C24) [Golgi] + 1-phosphatidyl-1D-myo-inositol (1-16:0, 2-16:1) [Golgi membrane] → inositol-P-ceramide C (C24) [Golgi] + diglyceride (1-16:0, 2-16:1) [Golgi membrane]. IPC synthase (PI (1-16:0, 2-16:1) ceramide-3 (C24)) (EC 2.-.-.-), encoded by YDR367W [Seq_176] and YKL004W [Seq_2946]. PMID 18296751, 9092515.
- inositol-P-ceramide C (C24) [Golgi] → 0.926263 inositol-P-ceramide backbone [Golgi] + 0.284483 C18:0 chain [cytoplasm] + 0.368644 C24:0 chain [cytoplasm]. inositol-P-ceramide C (C24) [Golgi] SLIME rxn, no gene assigned. NOTES: pseudo-reaction part of the SLIMEr formalism (PR #112); units in mg/gDWh
- inositol-P-ceramide C (C24) [Golgi] ⇌ inositol-P-ceramide C (C24) [endoplasmic reticulum]. IPC transport, no gene assigned.
- ceramide-3 (C24) [Golgi] + 1-phosphatidyl-1D-myo-inositol (1-16:1, 2-16:1) [Golgi membrane] → inositol-P-ceramide C (C24) [Golgi] + diglyceride (1-16:1, 2-16:1) [Golgi membrane]. IPC synthase (PI (1-16:1, 2-16:1) ceramide-3 (C24)) (EC 2.-.-.-), encoded by YDR367W [Seq_176] and YKL004W [Seq_2946]. PMID 18296751, 9092515.
- ceramide-3 (C24) [Golgi] + 1-phosphatidyl-1D-myo-inositol (1-18:0, 2-16:1) [Golgi membrane] → inositol-P-ceramide C (C24) [Golgi] + diglyceride (1-18:0, 2-16:1) [Golgi membrane]. IPC synthase (PI (1-18:0, 2-16:1) ceramide-3 (C24)) (EC 2.-.-.-), encoded by YDR367W [Seq_176] and YKL004W [Seq_2946]. PMID 18296751, 9092515.
- ceramide-3 (C24) [Golgi] + 1-phosphatidyl-1D-myo-inositol (1-18:1, 2-16:1) [Golgi membrane] → inositol-P-ceramide C (C24) [Golgi] + diglyceride (1-18:1, 2-16:1) [Golgi membrane]. IPC synthase (PI (1-18:1, 2-16:1) ceramide-3 (C24)) (EC 2.-.-.-), encoded by YDR367W [Seq_176] and YKL004W [Seq_2946]. PMID 18296751, 9092515.
- ceramide-3 (C24) [Golgi] + 1-phosphatidyl-1D-myo-inositol (1-16:0, 2-18:1) [Golgi membrane] → inositol-P-ceramide C (C24) [Golgi] + diglyceride (1-16:0, 2-18:1) [Golgi membrane]. IPC synthase (PI (1-16:0, 2-18:1) ceramide-3 (C24)) (EC 2.-.-.-), encoded by YDR367W [Seq_176] and YKL004W [Seq_2946]. PMID 18296751, 9092515.
- ceramide-3 (C24) [Golgi] + 1-phosphatidyl-1D-myo-inositol (1-16:1, 2-18:1) [Golgi membrane] → inositol-P-ceramide C (C24) [Golgi] + diglyceride (1-16:1, 2-18:1) [Golgi membrane]. IPC synthase (PI (1-16:1, 2-18:1) ceramide-3 (C24)) (EC 2.-.-.-), encoded by YDR367W [Seq_176] and YKL004W [Seq_2946]. PMID 18296751, 9092515.
- ceramide-3 (C24) [Golgi] + 1-phosphatidyl-1D-myo-inositol (1-18:0, 2-18:1) [Golgi membrane] → inositol-P-ceramide C (C24) [Golgi] + diglyceride (1-18:0, 2-18:1) [Golgi membrane]. IPC synthase (PI (1-18:0, 2-18:1) ceramide-3 (C24)) (EC 2.-.-.-), encoded by YDR367W [Seq_176] and YKL004W [Seq_2946]. PMID 18296751, 9092515.
- ceramide-3 (C24) [Golgi] + 1-phosphatidyl-1D-myo-inositol (1-18:1, 2-18:1) [Golgi membrane] → inositol-P-ceramide C (C24) [Golgi] + diglyceride (1-18:1, 2-18:1) [Golgi membrane]. IPC synthase (PI (1-18:1, 2-18:1) ceramide-3 (C24)) (EC 2.-.-.-), encoded by YDR367W [Seq_176] and YKL004W [Seq_2946]. PMID 18296751, 9092515.
- ceramide-3 (C24) [Golgi] → 0.684141 ceramide backbone [Golgi] + 0.284483 C18:0 chain [cytoplasm] + 0.368644 C24:0 chain [cytoplasm]. ceramide-3 (C24) [Golgi] SLIME rxn, no gene assigned. NOTES: pseudo-reaction part of the SLIMEr formalism (PR #112); units in mg/gDWh
- ceramide-1 (C26) [Golgi] ⇌ ceramide-1 (C26) [endoplasmic reticulum]. ceramide transport, no gene assigned.
- ceramide-1 (C26) + H+ + NADPH + oxygen → ceramide-2' (C26) + H2O + NADP(+) in the endoplasmic reticulum. ceramide-1 hydroxylase (26C) (EC 1.-.-.-), encoded by YMR272C [Seq_1658]. PMID 18296751, 9368039.
- ceramide-2' (C26) [endoplasmic reticulum] ⇌ ceramide-2' (C26) [Golgi]. ceramide-2' (sphinganine:n-C26:0OH) transport, no gene assigned. PMID 12484746.
- ceramide-2' (C26) [Golgi] + 1-phosphatidyl-1D-myo-inositol (1-16:0, 2-16:1) [Golgi membrane] → inositol-P-ceramide B' (C26) [Golgi] + diglyceride (1-16:0, 2-16:1) [Golgi membrane]. IPC synthase (PI (1-16:0, 2-16:1) ceramide-2' (C26)) (EC 2.-.-.-), encoded by YDR367W [Seq_176] and YKL004W [Seq_2946]. PMID 18296751, 9092515.
- inositol-P-ceramide B' (C26) [Golgi] → 0.938317 inositol-P-ceramide backbone [Golgi] + 0.284483 C18:0 chain [cytoplasm] + 0.396698 C26:0 chain [cytoplasm]. inositol-P-ceramide B' (C26) [Golgi] SLIME rxn, no gene assigned. NOTES: pseudo-reaction part of the SLIMEr formalism (PR #112); units in mg/gDWh
- inositol-P-ceramide B' (C26) [Golgi] ⇌ inositol-P-ceramide B' (C26) [endoplasmic reticulum]. IPC transport, no gene assigned.
- ceramide-2' (C26) [Golgi] + 1-phosphatidyl-1D-myo-inositol (1-16:1, 2-16:1) [Golgi membrane] → inositol-P-ceramide B' (C26) [Golgi] + diglyceride (1-16:1, 2-16:1) [Golgi membrane]. IPC synthase (PI (1-16:1, 2-16:1) ceramide-2' (C26)) (EC 2.-.-.-), encoded by YDR367W [Seq_176] and YKL004W [Seq_2946]. PMID 18296751, 9092515.
- ceramide-2' (C26) [Golgi] + 1-phosphatidyl-1D-myo-inositol (1-18:0, 2-16:1) [Golgi membrane] → inositol-P-ceramide B' (C26) [Golgi] + diglyceride (1-18:0, 2-16:1) [Golgi membrane]. IPC synthase (PI (1-18:0, 2-16:1) ceramide-2' (C26)) (EC 2.-.-.-), encoded by YDR367W [Seq_176] and YKL004W [Seq_2946]. PMID 18296751, 9092515.
- ceramide-2' (C26) [Golgi] + 1-phosphatidyl-1D-myo-inositol (1-18:1, 2-16:1) [Golgi membrane] → inositol-P-ceramide B' (C26) [Golgi] + diglyceride (1-18:1, 2-16:1) [Golgi membrane]. IPC synthase (PI (1-18:1, 2-16:1) ceramide-2' (C26)) (EC 2.-.-.-), encoded by YDR367W [Seq_176] and YKL004W [Seq_2946]. PMID 18296751, 9092515.
- ceramide-2' (C26) [Golgi] + 1-phosphatidyl-1D-myo-inositol (1-16:0, 2-18:1) [Golgi membrane] → inositol-P-ceramide B' (C26) [Golgi] + diglyceride (1-16:0, 2-18:1) [Golgi membrane]. IPC synthase (PI (1-16:0, 2-18:1) ceramide-2' (C26)) (EC 2.-.-.-), encoded by YDR367W [Seq_176] and YKL004W [Seq_2946]. PMID 18296751, 9092515.
- ceramide-2' (C26) [Golgi] + 1-phosphatidyl-1D-myo-inositol (1-16:1, 2-18:1) [Golgi membrane] → inositol-P-ceramide B' (C26) [Golgi] + diglyceride (1-16:1, 2-18:1) [Golgi membrane]. IPC synthase (PI (1-16:1, 2-18:1) ceramide-2' (C26)) (EC 2.-.-.-), encoded by YDR367W [Seq_176] and YKL004W [Seq_2946]. PMID 18296751, 9092515.
- ceramide-2' (C26) [Golgi] + 1-phosphatidyl-1D-myo-inositol (1-18:0, 2-18:1) [Golgi membrane] → inositol-P-ceramide B' (C26) [Golgi] + diglyceride (1-18:0, 2-18:1) [Golgi membrane]. IPC synthase (PI (1-18:0, 2-18:1) ceramide-2' (C26)) (EC 2.-.-.-), encoded by YDR367W [Seq_176] and YKL004W [Seq_2946]. PMID 18296751, 9092515.